IRF2 (interferon regulatory factor 2)
Signalling relations curated in SPIKE. Organism: Homo sapiens.

Member of: IFN regulatory factors (family)
Upstream: MYC inhibits (-) IRF2 by transcription regulation. MYC putative target genes [Zeller 2006, PMID 17093053]
Interacts with: RELA (IP) [PMID 16189514]